NDUFA2 (NADH dehydrogenase (ubiquinone) 1 alpha subcomplex, 2, 8kDa)
Signalling relations curated in SPIKE. Organism: Homo sapiens.

Member of: HP subcomplex (complex)